One subsystem of Smallbone2013 - Yeast metabolic model with modular rate law, merged with Pritchard 2002 (BioModels BIOMD0000000473), a genome-scale metabolic model of Saccharomyces cerevisiae S288C: 9 reactions.
The model assigns no subsystems; reactions are grouped by the KEGG pathway of their KEGG reaction, so a group may be only a fragment of its pathway.

1. 2-aminoadipate transaminase
   2-oxoadipic acid + L-glutamate <-> 2-oxoglutarate + L-2-aminoadipate  (cell)
   KEGG R01939

2. homocitrate synthase
   2-oxoglutarate + acetyl-CoA <-> CoA + homocitrate  (cell)
   KEGG R00271

3. 2-methylcitrate dehydratase
   homocitrate <-> but-1-ene-1,2,4-tricarboxylic acid  (cell)
   KEGG R03444

4. homoacontinate hydratase
   but-1-ene-1,2,4-tricarboxylic acid <-> homoisocitrate  (cell)
   KEGG R04371

5. saccharopine dehydrogenase (NAD, L-lysine forming)
   L-saccharopine + NAD <-> 2-oxoglutarate + L-lysine + NADH  (cell)
   KEGG R00715

6. aspartate kinase
   ATP + L-aspartate <-> 4-phospho-L-aspartate + ADP  (cell)
   KEGG R00480

7. aspartate-semialdehyde dehydrogenase
   4-phospho-L-aspartate + NADPH <-> L-aspartate 4-semialdehyde + NADP(+) + phosphate  (cell)
   KEGG R02291

8. homoserine dehydrogenase (NADP)
   L-aspartate 4-semialdehyde + NADPH <-> L-homoserine + NADP(+)  (cell)
   KEGG R01775

9. saccharopine dehydrogenase (NADP, L-glutamate forming)
   L-allysine + L-glutamate + NADPH <-> L-saccharopine + NADP(+)  (cell)
   KEGG R02315

Subsystem: Lysine biosynthesis